A KEGG ortholog group

[Functional classification]
- KEGG Orthology (KO) > Not Included in Pathway or Brite > Unclassified: metabolism > Enzymes with EC numbers
- Enzymes > 3. Hydrolases > 3.5  Acting on carbon-nitrogen bonds, other than peptide bonds > 3.5.3  In linear amidines > 3.5.3.17  this ortholog

Name of this ortholog: guanidinopropionase
KEGG ortholog K18459
Symbol: gpuA
EC: 3.5.3.17

[Genes in model organisms]
- Pseudomonas aeruginosa PAO1: gpuA

[Cross-references]
- COG: COG0010
- GO: 0047972

[References]
- Lee SJ et al. Crystal structures of Pseudomonas aeruginosa guanidinobutyrase and guanidinopropionase, members of the ureohydrolase superfamily. J Struct Biol 175:329-38 (2011) doi:10.1016/j.jsb.2011.05.002
